Organism: Mus musculus
Assembly: Heterodimer

Components:
- Atg5 (Autophagy protein 5, UniProt Q99J83), 1 copy
- Atg12 (Ubiquitin-like protein ATG12, UniProt Q9CQY1), 1 copy

Evidence: physical interaction evidence used in manual assertion (ECO:0000353); intact:EBI-11580819
References: PMID 12665549

Complex: Atg5-Atg12 complex
Complex Portal accession: CPX-357
Also called: Apg12-Apg5 complex

Essential for autophagy during nutrient deprivation, a catabolic process that sequesters undesired cellular material into autophagosomes for delivery to lysosomes for degradation. Required for the elongation of isolation membranes (phagophores) in complex with Atg16l1/Atg16l2 (CPX-328/CPX-355) or lysosomal fusion in complex with Tecpr1 (CPX-360). Acts as an E3-like enzyme to recruit the E2-like protein Atg3, conjugated to LC3-I, to the endoplasmic reticulum-derived omegasome. Atg3 binds to and is activated by Atg12, facilitating conjugation of the LC3 to phosphatidylethanolamine, thus converting LC3-I to LC3-II. Therefore, the site of Atg12-Atg5-Atg16l1 complex recruitment determines the site of LC3-II formation. The LC3 family is required for phagophore expansion, closure, and cargo recruitment.

Properties: Atg12 is constitutively conjugated to Atg5, via a glycyl-lysine isopeptide.

Gene Ontology: negative regulation of type I interferon production (GO:0032480); negative regulation of innate immune response (GO:0045824); negative regulation of defense response to virus (GO:0050687); positive regulation of viral translation (GO:1904973); pre-autophagosomal structure membrane (GO:0034045); autophagosome assembly (GO:0000045); macroautophagy (GO:0016236); transferase complex (GO:1990234); Atg8 ligase activity (GO:0019776)